Decrease, Oogenesis leads to Decrease, Fecundity
Key event relationship 1752, AOP-Wiki
Upstream event: Decrease, Oogenesis
Downstream event: Decrease, Fecundity

Part of:
- DNA methyltransferase inhibition leading to population decline (1) (AOP 336)
- DNA methyltransferase inhibition leading to population decline (2) (AOP 337)
- DNA methyltransferase inhibition leading to population decline (3) (AOP 338)